A KEGG ortholog group

Functional classification:
- KEGG Orthology (KO) > Not Included in Pathway or Brite > Unclassified: metabolism > Enzymes with EC numbers
- Enzymes > 1. Oxidoreductases > 1.8  Acting on a sulfur group of donors > 1.8.1  With NAD+ or NADP+ as acceptor > 1.8.1.14  this ortholog

The ortholog described above: CoA-disulfide reductase
KEGG ortholog K08255
Symbol: cdr
EC: 1.8.1.14

Cross-references:
- GO: 0050451

References:
- delCardayre SB et al. Coenzyme A disulfide reductase, the primary low molecular weight disulfide reductase from Staphylococcus aureus. Purification and characterization of the native enzyme. J Biol Chem 273:5744-51 (1998) PMID:9488707
